Reaction: pheophorbide-a hydrolase
KEGG reaction R08975

## Equation
Pheophorbide a + H2O <=> C-13(2)-Carboxypyropheophorbide a + Methanol

## Compounds
H2O (C00001, H2O)
Methanol (C00132, CH4O)
Pheophorbide a (C18021, C35H36N4O5)
C-13(2)-Carboxypyropheophorbide a (C18063, C34H34N4O5)

## Substrate-product pairs
Pheophorbide a / C-13(2)-Carboxypyropheophorbide a (RC00460)
Methanol / Pheophorbide a (RC00461)

## Enzymes
pheophorbidase (EC 3.1.1.82)

## Comment
subsequently R08976

## Cross-references
RHEA: 24779
